Category: syndecan
Organism: Homo sapiens
Source: Matrisome, functional category of intercellular communication
Parent category: ligand regulator

Members (5):
1. , SDC1, SDC2, SDC3, SDC4